MNXR204164: reaction in the MetaNetX namespace

Reaction: 1-tetradecanoyl-sn-glycerol 3-phosphate (MNXM1371573) + Myristoyl-ACP (n-C14:0ACP) (MNXM1564030) = acyl carrier protein (MNXM1563620) + dimyristoyl phosphatidic acid (MNXM737414)
Not balanced or not checked.
Compounds:
- 1-tetradecanoyl-sn-glycerol 3-phosphate (MNXM1371573; chebi:72683), C17H33O7P, charge -2, SMILES CCCCCCCCCCCCCC(=O)OC[C@@H](O)COP(=O)([O-])[O-]
- Myristoyl-ACP (n-C14:0ACP) (MNXM1564030; vmhM:myrsACP), C14H27OS*, charge 0, SMILES [*]SC(=O)CCCCCCCCCCCCC
- acyl carrier protein (MNXM1563620; vmhM:ACP), H4S*, charge 0, SMILES [H]S[*]([H])([H])[H]
- dimyristoyl phosphatidic acid (MNXM737414; chebi:62085), C31H61O8P, charge 0, SMILES CCCCCCCCCCCCCC(=O)OCC(COP(=O)(O)O)OC(=O)CCCCCCCCCCCCC

The same reaction in each source database:
- VMH AGPAT140: Myristoyl-ACP (n-C14:0ACP) + 1-tetradecanoyl-sn-glycerol 3-phosphate => acyl carrier protein + 1,2-ditetradecanoyl-sn-glycerol 3-phosphate
